# TGM2
Organism: Homo sapiens
Protein name: Protein-glutamine gamma-glutamyltransferase 2

Receptors in cell-cell communication lists:
1. ADGRG1 (Adhesion G protein-coupled receptor G1): listed by CellChatDB v2, CellPhoneDB v5, CellTalkDB, Cellinker (via LIANA), ConnectomeDB2025, HPMR (via LIANA), ICELLNET v2, LIANA consensus, LRdb, NicheNet v2, OmniPath ligrecextra, connectomeDB2020; ADGRG signalling; cell-cell contact; ligand-receptor; Adhesion GPCR; secreted ligand; inferred from the human pair; stimulation; PMID 31462748, 28968187, 16757564
2. ITGB1 (Integrin beta-1): listed by Baccin 2019 (via LIANA), CellTalkDB, Cellinker (via LIANA), ConnectomeDB2025, EMBRACE (via LIANA), LIANA consensus, LRdb, NicheNet v2, OmniPath ligrecextra, Ramilowski 2015, connectomeDB2020, iTALK; secreted ligand; literature supported; PMID 10684262, 25215932
3. ITGB3 (Integrin beta-3): listed by Baccin 2019 (via LIANA), CellTalkDB, ConnectomeDB2025, EMBRACE (via LIANA), LIANA consensus, LRdb, NicheNet v2, OmniPath ligrecextra, Ramilowski 2015, connectomeDB2020, iTALK; secreted ligand; literature supported; PMID 10684262, 19643138
4. SDC4 (Syndecan-4): listed by CellTalkDB, Cellinker (via LIANA), ConnectomeDB2025, EMBRACE (via LIANA), LIANA consensus, LRdb, NicheNet v2, OmniPath ligrecextra, Ramilowski 2015, connectomeDB2020, iTALK; secreted ligand; literature supported; PMID 23499501, 19398782
5. ITGA4 (Integrin alpha-4): listed by CellTalkDB, ConnectomeDB2025, EMBRACE (via LIANA), LIANA consensus, LRdb, NicheNet v2, OmniPath ligrecextra, Ramilowski 2015, iTALK; inferred from the human pair; putative; PMID 32196115, 10816592
6. ITGA9 (Integrin alpha-9): listed by CellTalkDB, ConnectomeDB2025, EMBRACE (via LIANA), LIANA consensus, LRdb, NicheNet v2, OmniPath ligrecextra, Ramilowski 2015, iTALK; inferred from the human pair; putative; PMID 32196115, 10816592
7. TBXA2R (Thromboxane A2 receptor): listed by CellTalkDB, EMBRACE (via LIANA), LIANA consensus, LRdb, NicheNet v2, OmniPath ligrecextra, Ramilowski 2015, iTALK; putative; PMID 32196115
8. GPR56: listed by Ramilowski 2015, iTALK; literature supported
9. H3BM21: listed by OmniPath ligrecextra; PMID 19643138
10. ITGA5 (Integrin alpha-5): listed by ConnectomeDB2025; inferred from the human pair; PMID 10816592
11. LRP5 (Low-density lipoprotein receptor-related protein 5): listed by ConnectomeDB2025; inferred from the human pair; PMID 18405667
12. LRP6 (Low-density lipoprotein receptor-related protein 6): listed by ConnectomeDB2025; inferred from the human pair; PMID 18405667
13. TRPV5 (Transient receptor potential cation channel subfamily V member 5): listed by NicheNet v2